# Ribostamycin
KEGG drug group DG00612

[Class]
  Antibacterial
  DG01447  Aminoglycoside antibiotic

[Members]
  D08478  Ribostamycin (INN)
  D02209  Ribostamycin sulfate (JP19)

[Comment]
  ATC code: J01GB10
